# Chromodomain-helicase-DNA-binding protein 2 (gene CHD2, UniProt O14647, HMDBP11639, locus 15q26); also called CHD-2, ATP-dependent helicase CHD2

Organism: Homo sapiens
EC: 3.6.4.-
Specific function: Sequence-selective DNA-binding protein (By similarity).

## Associated metabolites
Adenosine triphosphate; Water; ADP; Phosphate

## Gene Ontology
Biological process: regulation of transcription from RNA polymerase II promoter
Cellular component: nucleus
Molecular function: ATP-dependent DNA helicase activity; ATP binding; DNA binding